Concurrent BMP Signaling Maintenance and TGFB Signaling Inhibition Is a Hallmark of Natural Resistance to Muscle Atrophy in the Hibernating Bear
Concurrent BMP Signaling Maintenance and TGF-β Signaling Inhibition Is a Hallmark of Natural Resistance to Muscle Atrophy in the Hibernating Bear. Laura Cussonneau, et al. Cells. 2021 Aug;10(8):1873. PMC8393865, F2

Deep transcriptomic reprogramming of TGF-β and BMP pathways in muscle during brown bear hibernation. Scheme showing brown bear vastus lateralis muscle transcripts involved in TGF-β and BMP signaling and depicting (i) their relationships [,,] and (ii) the difference in their expression levels between hibernation and activity periods. Red and green boxes indicate, respectively up- and down-regulated genes during hibernation compared to the summer season, and white boxes indicate unchanged genes. Target genes of the TGF and BMP pathways are indicated in italic and are in green when down-regulated, in red when up-regulated, and in black when unchanged. Dashed lines show the SMAD-independent pathway and full lines the canonical signaling pathway. Arrows indicate activation, and ⊥ bars indicate inhibition. (n = 6 bears/season, the same individuals were sampled and analyzed in summer and winter, padj < |0.05|; ). ECAg: Extracellular Agonist, ECAn: Extracellular Antagonist, L: Ligand, Co-R: Co-Receptor, RII: Receptor type II, RI: Receptor type I, TA: Transcriptional Activator, TR: Transcriptional Repressor, SBEs: SMAD Binding Element. Created with BioRender.com.

Automatic matches of the figure's words to Homo sapiens gene names (unchecked): MSTN, TGFB3, TGFB1, INHBB, INHBA, GDF11, GDF10, TGFB2, GDF1, ACVR1, CD109, TGFBRAP1, TGFBR3, ENG, SMAD7, MTMR4, SP3, ETS1, TGFBR2, ACVR2A, ACVR2B, FKBP1A, STRAP, TOLLIP, SIK1, KAT2A, TSC22D1, KAT2B, ATF3, SP1, YY1, SIRT1, YAP1, SKI, TRIM33, SKIL, SMAD3, SMAD2, ACVRL1, TGFBR1, ACVR1B, ZFYVE9, HGS, PPP2R2A, DAB2, TRAP1, SMAD4, CCN2, THBS1, MGP, FST, KCP, FMOD, DCN, RANBP9, VEPH1, ERBIN, TRAF4, LDLRAD4, STK17B, PMEPA1, TRAF6, CHRDL1, NBL1, NOG, SOSTDC1, MAP3K7, TWSG1, BMPER, MAP2K3, MAPK14, COL3A1, COL1A2, COL5A2, COL14A1, COL6A3, TIMP1, COL1A1, CHRD, MMP2, FN1, SPARC, TRIM63, CDKN2B, HMGB1, MMP13, GREM1, PRKAA2, MEF2C, MEF2B, MEF2A, TFAM, PPARGC1A, TAB1, RUNX2, MMP14, HOXC8, EDN1, COL6A1, ZCCHC12, CTDNEP1, PDP1, PPM1H, BMP5, BMP2, BMP4, GDF5, BMP6, GDF7, BMP7, TOB1, SMAD6, BMPR2, BMPR1A, BMPR1B, ZFYVE16, SMAD5, SMAD1, SMAD9, RGMA, HJV, ROR2, RGMB, MUSK, MYF5, ADAMTS4, HDAC4, FBXO30, MYOG, ID3, MSX1, ID1, ID2, BAMBI, BCL2, ID4, RGS4, KLF10
Automatic matches of the figure's words to Mus musculus gene names (unchecked): Mstn, Tgfb3, Tgfb1, Inhbb, Inhba, Gdf11, Gdf10, Tgfb2, Gdf1, Acvr1, Cor, Cd109, Tgfbrap1, Tgfbr3, Eng, Smad7, Mtmr4, Ppm1a, Sp3, Ets1, Tgfbr2, Acvr2a, Acvr2b, Fkbp1a, Strap, Tollip, Sik1, Kat2a, Tsc22d1, Kat2b, Atf3, Sp1, Yy1, Sirt1, Yap1, Ski, Trim33, Skil, Smad3, Smad2, Acvrl1, Tgfbr1, Acvr1b, Zfyve9, Hgs, Ppp2r2a, Dab2, Trap1, Smad4, Ccn2, Thbs1, Mgp, Fst, Kcp, Fmod, Dcn, Ranbp9, Veph1, Erbin, Traf4, Ldlrad4, Stk17b, Pmepa1, Traf6, Chrdl1, Nbl1, Nog, Sostdc1, Map3k7, Twsg1, Bmper, Map2k3, Mapk14, Col3a1, Col1a2, Col5a2, Col14a1, Col6a3, Timp1, Col1a1, Chrd, Mmp2, Fn1, Sparc, Trim63, Cdkn2b, Hmgb1, Mmp13, Grem1, Prkaa2, Mef2c, Mef2b, Mef2a, Tfam, Ppargc1a, Tab1, Runx2, Mmp14, Hoxc8, Edn1, Col6a1, Zcchc12, Ctdnep1, Pdp1, Ppm1h, Bmp5, Bmp2, Bmp4, Gdf5, Bmp6, Gdf7, Bmp7, Tob1, Smad6, Bmpr1a, Bmpr1b, Zfyve16, Smad5, Smad1, Smad9, Rgma, Hjv, Ror2, Rgmb, Musk, Myf5, Adamts4, Hdac4, Fbxo30, Myog, Id3, Msx1, Id1, Id2, Bambi, Bcl2, Id4, Rgs4, Klf10
